Reaction: S-adenosyl-L-homocysteine (MNXM1102167) + H(+) (MNXM1) + tetracenomycin E (MNXM7796) = S-adenosyl-L-methionine (MNXM1363767) + tetracenomycin B3 (MNXM3364)
Mass and charge balanced.
Compounds:
- S-adenosyl-L-homocysteine (MNXM1102167; chebi:57856), C14H20N6O5S, charge 0, SMILES NC1=NC=NC2=C1N=CN2[C@@H]1O[C@H](CSCC[C@H]([NH3+])C(=O)[O-])[C@@H](O)[C@H]1O
- H(+) (MNXM1; mnx:PROTON), H, charge 1, SMILES [H+]
- tetracenomycin E (MNXM7796; chebi:32204), C22H16O8, charge 0, SMILES COC1=CC2=C(C(=O)C3=C(O)C4=C(C)C(C(=O)O)=C(OC)C=C4C=C3C2=O)C(O)=C1
- S-adenosyl-L-methionine (MNXM1363767; chebi:59789), C15H23N6O5S, charge 1, SMILES C[S+](CC[C@H]([NH3+])C(=O)[O-])C[C@H]1O[C@@H](N2C=NC3=C2N=CN=C3N)[C@H](O)[C@@H]1O
- tetracenomycin B3 (MNXM3364; chebi:32200), C21H14O8, charge 0, SMILES COC1=CC2=C(C(=O)C3=C(O)C4=C(C)C(C(=O)O)=C(O)C=C4C=C3C2=O)C(O)=C1

The same reaction in each source database:
- MetaCyc: S-adenosyl-L-methionine + tetracenomycin B3 => tetracenomycin E + S-adenosyl-L-homocysteine + H+
- ModelSEED: S-Adenosyl-L-methionine + Tetracenomycin B3 = S-Adenosyl-homocysteine + H+ + Tetracenomycin E

Names: TcmO
EC numbers: 2.1.1
Source identifiers: MetaCyc RXN-15435, ModelSEED rxn45169
MetaNetX MNXR119361
